Cytochrome b (gene CYTB, UniProt Q45LF1, BMDBP01477)

Organism: Bos taurus
Type: enzyme
General function: Energy production and conversion
Specific function: Component of the ubiquinol-cytochrome c reductase complex (complex III or cytochrome b-c1 complex) that is part of the mitochondrial respiratory chain. The b-c1 complex mediates electron transfer from ubiquinol to cytochrome c. Contributes to the generation of a proton gradient across the mitochondrial membrane that is then used for ATP synthesis.

Associated metabolites:
Heme